MNXR203233: reaction in the MetaNetX namespace

Reaction: 2 5'-deoxyadenosine (MNXM1103313) + GMGT-0 (MNXM1411769) + A (MNXM35) + 2 L-methionine (MNXM738804) = AH2 (MNXM1105763) + 2 S-adenosyl-L-methionine (MNXM1363767) + glycerol dibiphytanyl glycerol tetraether (MNXM736349)
Not balanced or not checked.
Compounds:
- 5'-deoxyadenosine (MNXM1103313; chebi:17319), C10H13N5O3, charge 0, SMILES C[C@H]1O[C@@H](N2C=NC3=C2N=CN=C3N)[C@H](O)[C@@H]1O
- GMGT-0 (MNXM1411769; chebi:231648), C86H170O6, charge 0, SMILES CC1CCCC(C)CCCC(C)CCC2CCCC(C)CCCC(C)CCCC(C)CCOC(CO)COCCC(C)CCCC(C)CCCC(C)CCCC(CCC(C)CCCC(C)CCCC(C)CCCC(C)CCOC(CO)COCCC(C)CCC1)CC2
- A (MNXM35; chebi:13193), H4*, charge 0, SMILES [H][*]([H])([H])[H]
- L-methionine (MNXM738804; chebi:57844), C5H11NO2S, charge 0, SMILES CSCC[C@H]([NH3+])C(=O)[O-]
- AH2 (MNXM1105763; chebi:17499), H4*, charge 0, SMILES [H][*]([H])([H])[H]
- S-adenosyl-L-methionine (MNXM1363767; chebi:59789), C15H23N6O5S, charge 1, SMILES C[S+](CC[C@H]([NH3+])C(=O)[O-])C[C@H]1O[C@@H](N2C=NC3=C2N=CN=C3N)[C@H](O)[C@@H]1O
- glycerol dibiphytanyl glycerol tetraether (MNXM736349; chebi:194021), C86H172O6, charge 0, SMILES CC1CCCC(C)CCCC(C)CCC(C)CCCC(C)CCCC(C)CCCC(C)CCOC(CO)COCCC(C)CCCC(C)CCCC(C)CCCC(C)CCC(C)CCCC(C)CCCC(C)CCCC(C)CCOC(CO)COCCC(C)CCC1

The same reaction in each source database:
- Rhea 80803: GDGT-0 + AH2 + 2 S-adenosyl-L-methionine = GMGT-0 + 2 5'-deoxyadenosine + 2 L-methionine + A + 2 H(+)
